Reaction: H2O + Mono(2-hydroxyethyl) terephthalate <-> Glycol + Terephthalate (SABIO-RK)

Ideonella sakaiensis: mono(ethylene terephthalate) hydrolase (EC 3.1.1.102), ISF6_0224 (A0A0K8P8E7). Source: A bacterium that degrades and assimilates poly(ethylene terephthalate) (PMID 26965627).
  - H2O + Mono(2-hydroxyethyl) terephthalate => Terephthalate + Glycol; rate law Michaelis-Menten; recombinant; pH 7, 30 °C; concentration(Mono(2-hydroxyethyl) terephthalate) 1e-06 to 2.5e-05 M, kcat 31 ± 0.8 s^-1, concentration(unknown compound) 2e-09 M, Km(Mono(2-hydroxyethyl) terephthalate) 7.3e-06 ± 6e-07 M
Thermobifida fusca: mono(ethylene terephthalate) hydrolase (EC 3.1.1.102), cut2 (E5BBQ3).
  - Mono(2-hydroxyethyl) terephthalate + H2O => Terephthalate + Glycol; rate law Michaelis-Menten; recombinant; pH 8.5, 60 °C; concentration(unknown compound) 0.05 mg/ml, Vmax 4.89e-07 ± 9.17e-09 M s^-1, concentration(Mono(2-hydroxyethyl) terephthalate) 0 to 0.03 M, kcat 0.31 ± 0.01 s^-1, Km(Mono(2-hydroxyethyl) terephthalate) 0.00733 ± 0.000362 M